Possible Homo sapiens genes, matched automatically to the figure's text: MSC, SCRG1, BST1, TLR4, CD14, CCL22

Caption: Several roles of scrapie responsive gene 1 (SCRG1) suggested in this study and our previous reports. SCRG1 is hypothesized to be secreted into the extracellular space by mesenchymal sem cells (MSCs) and to have autocrine/paracrine activity. The putative receptor for SCRG1 is a complex of bone marrow stromal cell antigen 1 (BST1) and β1 or β2 integrins on the cell surface. The SCRG1/BST1 axis positively regulates the self-renewal, migration, and osteogenic differentiation potentials of MSCs through the FAK/PI3 K/Akt signaling pathway. In macrophage, lipopolysaccharide (LPS) interacts with a heterologous receptor involving toll-like receptor 4 (TLR4), CD14, and MD2. SCRG1 suppresses LPS-induced CC-chemokine ligand 22 (CCL22) production of macrophage in a extracellular signal-regulated kinase 1/2 (ERK1/2)-dependent manner.
Paper: SCRG1 suppresses LPS-induced CCL22 production through ERK1/2 activation in mouse macrophage Raw264.7 cells. Manabu Inoue, et al. Mol Med Rep. 2017 Jun;15(6):4069-4076. PMC5436279, F5
Pathway figure: Several roles of scrapie responsive gene 1 (SCRG1) suggested in this study and our previous reports
